Automatic matches of the figure's words to Homo sapiens gene names (unchecked): SMO, MTOR, TMEM45A

Caption: Inhibitors of EMT-related signaling pathways. Various inhibitory molecules block the activation of these pathways and the occurrence of EMT by targeting key factors in the signaling pathways, thus reversing drug resistance in breast cancer. Image created using Bio-Render.com software
Paper: Role of EMT in drug resistance of breast cancer: molecular mechanisms and therapeutic strategies. Yifan Luo, et al. Front Oncol. 2025;15(NA). PMC12588859, F5
Pathway figure: Inhibitors of EMT-related signaling pathways
